Aminophosphonate metabolism in Acinetobacter baumannii ATCC 19606 = CIP 70.34 = JCM 6841
Subsystem of Curated model of A. baumannii ATCC 19606 (BioModels MODEL2406250008), a genome-scale metabolic model of Acinetobacter baumannii ATCC 19606 = CIP 70.34 = JCM 6841. It holds 1 reaction and 5 genes.

1. N6-adenine-specific methylase, EC 2.1.1.-
   Methylcobalamin + Phosphonoacetaldehyde -> (S)-2-Hydroxypropylphosphonate + Vitamin B12  (cytoplasm)
   Genes: PROKKA_00281 or PROKKA_03576 or PROKKA_01712 or PROKKA_03458 or PROKKA_00186

Genes: PROKKA_00281, PROKKA_03576, PROKKA_01712, PROKKA_03458, PROKKA_00186